Curated chemical-gene interactions, Comparative Toxicogenomics Database
Organism: organism not stated

The compound binds to protein binds to tolrestat:
- AKR1B10 (PMID 23295227)

Interactions in context:
- [AKR1C14 protein co-treated with the compound] results in increased oxidation of and affects the activity of benzo(a)pyrene 7,8-dihydrodiol (PMID 21910479)
- ALDH1L1 protein binds to the compound (PMID 23295222)
- [ALDH1L1 protein co-treated with the compound] results in increased oxidation of Aldehydes (PMID 23295222)
- brucine N-oxide results in increased reduction of [CAT protein co-treated with the compound co-treated with Flavin-Adenine Dinucleotide] (PMID 11765140)
- CAT protein promotes the reaction [Oxygen inhibits the reaction [[Fe(III)-EDTA co-treated with the compound co-treated with POR protein] results in increased reduction of sodium chromate(VI)]] (PMID 7741258)
- Acetylcysteine affects the reaction [[CYP3A4 protein co-treated with the compound] results in increased metabolism of Erlotinib Hydrochloride] (PMID 21395287)
- Acetylcysteine affects the reaction [[CYP3A4 protein co-treated with the compound] results in increased metabolism of Isoquinolines] (PMID 21395287)
- [CYP3A4 protein co-treated with the compound co-treated with Glutathione] results in increased glutathionylation of and results in increased activity of Raloxifene Hydrochloride (PMID 22429462)
- [CYP3A4 protein co-treated with the compound] results in increased metabolism of Erlotinib Hydrochloride (PMID 21395287)
- [CYP3A4 protein co-treated with the compound] results in increased metabolism of Isoquinolines (PMID 21395287)
- [CYP3A4 protein mutant form co-treated with cumene hydroperoxide] results in increased metabolism of the compound (PMID 16987939)
- [CYP3A4 protein mutant form co-treated with the compound] results in increased chemical synthesis of 6 beta-hydroxytestosterone (PMID 16987939)
- Arsenic Trioxide inhibits the reaction [GSR protein results in increased oxidation of the compound] (PMID 24634002)
- HSD17B3 protein affects the metabolism of the compound (PMID 16079965)
- HSD3B1 protein results in increased chemical synthesis of the compound (PMID 16079965)
- [Fe(III)-EDTA co-treated with the compound co-treated with POR protein] results in increased reduction of sodium chromate(VI) (PMID 7741258)
- HEPES promotes the reaction [[Fe(III)-EDTA co-treated with the compound co-treated with POR protein] results in increased reduction of sodium chromate(VI)] (PMID 7741258)
- Mannitol inhibits the reaction [Oxygen inhibits the reaction [[Fe(III)-EDTA co-treated with the compound co-treated with POR protein] results in increased reduction of sodium chromate(VI)]] (PMID 7741258)
- Oxygen inhibits the reaction [[Fe(III)-EDTA co-treated with the compound co-treated with POR protein] results in increased reduction of sodium chromate(VI)] (PMID 7741258)

Effects on cell and tissue processes:
- Bleomycin affects the reaction [the compound results in increased DNA catabolic process] (PMID 7062279)
- Edetic Acid inhibits the reaction [Bleomycin affects the reaction [the compound results in increased DNA catabolic process]] (PMID 7062279)
- the compound results in increased DNA catabolic process (PMID 7062279)
- CAT protein inhibits the reaction [[Trinitrobenzenesulfonic Acid co-treated with Glutathione co-treated with the compound co-treated with GSR protein] results in increased hydrogen peroxide biosynthetic process] (PMID 10830784)
- [Trinitrobenzenesulfonic Acid co-treated with Glutathione co-treated with the compound co-treated with GSR protein] results in increased hydrogen peroxide biosynthetic process (PMID 10830784)

Compound: NADP (MeSH D009249)
